# EBF1
Organism: Homo sapiens
Identifier: Q9UH73
Protein name: Transcription factor COE1

Regulation collected from pathway and interaction resources:
ZNF521 (Zinc finger protein 521) inhibits EBF1 [HPRD, SIGNOR; PMID 14630787]
EBF1 (Transcription factor COE1) induces transcription of EBF1 [ExTRI, NTNU.Curated, ReMap, DoRothEA confidence D; PMID 10553071, 17101802, 18466304]
STAT5A (Signal transducer and activator of transcription 5A) induces transcription of EBF1 [ExTRI, Pavlidis2021, ReMap, DoRothEA confidence D; PMID 12811842, 17101802]
AR (Androgen receptor) regulates transcription of EBF1 [HTRIdb; PMID 20610535]
CEBPB (CCAAT/enhancer-binding protein beta) induces transcription of EBF1 [ExTRI, ReMap, TFactS, DoRothEA confidence D; PMID 17060461]
CEBPD (CCAAT/enhancer-binding protein delta) induces transcription of EBF1 [TFactS; PMID 17060461]
EOMES (Eomesodermin homolog) represses transcription of EBF1 [Pavlidis2021; PMID 22735158]
ETS1 (Protein C-ets-1) induces transcription of EBF1 [ExTRI, NTNU.Curated, PAZAR, Pavlidis2021, DoRothEA confidence D; PMID 17101802]
FOXP3 (Forkhead box protein P3) regulates transcription of EBF1 [HTRIdb; PMID 20554955]
PAX5 (Paired box protein Pax-5) induces transcription of EBF1 [ExTRI, Pavlidis2021, ReMap, DoRothEA confidence D; PMID 17101802]
SPI1 (Transcription factor PU.1) induces transcription of EBF1 [ExTRI, Pavlidis2021, ReMap, DoRothEA confidence D; PMID 17101802]
Binding partners, no direction known: ATPAF2 [HINT, HuRI, IntAct; PMID 25910212, 25416956, 32296183]; EBF1 [HINT, HPRD; PMID 20592035, 14594818, 8497258]; ZNF423 [HPRD, SPIKE; PMID 9151733, 16713569]

Intercellular roles and location: intracellular